Relations between molecules in a Homo sapiens pathway from INOH.
Pathway Commons derived these pairs by rule from the database's reactions. Any PMIDs belong to those reactions, and may not test the pair. Where INOH names a whole class, such as kinases, every member is listed, tested or not.

- Found in complexes with one another: FZD1, LRP5, WNT1 [PMID 14734786].
- Found in complexes with one another: FZD10, LRP5, WNT10A [PMID 14734786].
- Found in complexes with one another: FZD2, LRP5, WNT10B [PMID 14734786].
- Found in complexes with one another: FZD3, LRP5, WNT11 [PMID 14734786].
- Found in complexes with one another: FZD4, LRP5, WNT16 [PMID 14734786, 19837033].
- Found in complexes with one another: FZD5, LRP5, WNT2 [PMID 14734786].
- Found in complexes with one another: FZD6, LRP5, WNT2B [PMID 14734786].
- Found in complexes with one another: FZD7, LRP5, WNT3 [PMID 14734786].
- Found in complexes with one another: FZD8, LRP5, WNT3A [PMID 14734786].
- Found in complexes with one another: FZD9, LRP5, WNT4 [PMID 14734786].
- Found in complexes with one another: FZD1, LRP5, WNT5A [PMID 14734786].
- Found in complexes with one another: FZD1, LRP5, WNT5B [PMID 14734786].
- Found in complexes with one another: FZD1, LRP5, WNT6 [PMID 14734786].
- Found in complexes with one another: FZD1, LRP5, WNT7A [PMID 14734786].
- Found in complexes with one another: FZD1, LRP5, WNT7B [PMID 14734786].
- Found in complexes with one another: FZD1, LRP5, WNT8A [PMID 14734786].
- Found in complexes with one another: FZD1, LRP5, WNT8B [PMID 14734786].
- Found in complexes with one another: FZD1, LRP5, WNT9A [PMID 14734786].
- Found in complexes with one another: FZD1, LRP5, WNT9B [PMID 14734786].
- Found in complexes with one another: FZD1, LRP6, WNT1.
- Found in complexes with one another: FZD10, LRP6, WNT10A.
- Found in complexes with one another: FZD2, LRP6, WNT10B.
- Found in complexes with one another: FZD3, LRP6, WNT11.
- Found in complexes with one another: FZD4, LRP6, WNT16.
- Found in complexes with one another: FZD5, LRP6, WNT2 [PMID 22473993].
- Found in complexes with one another: FZD6, LRP6, WNT2B.
- Found in complexes with one another: FZD7, LRP6, WNT3.
- Found in complexes with one another: FZD8, LRP6, WNT3A.
- Found in complexes with one another: FZD9, LRP6, WNT4.
- Found in complexes with one another: FZD10, LRP6, WNT5A [PMID 14734786].
- Found in complexes with one another: FZD10, LRP6, WNT5B [PMID 14734786].
- Found in complexes with one another: FZD10, LRP6, WNT6 [PMID 14734786].
- Found in complexes with one another: FZD10, LRP6, WNT7A [PMID 14734786].
- Found in complexes with one another: FZD10, LRP6, WNT7B [PMID 14734786].
- Found in complexes with one another: FZD10, LRP6, WNT8A [PMID 14734786].
- Found in complexes with one another: FZD10, LRP6, WNT8B [PMID 14734786].
- Found in complexes with one another: FZD10, LRP6, WNT9A [PMID 14734786].
- Found in complexes with one another: FZD10, LRP6, WNT9B [PMID 14734786].
- Found in complexes with one another: FZD1, WNT10A [PMID 14734786].
- Found in complexes with one another: FZD1, WNT10B [PMID 14734786].
- Found in complexes with one another: FZD1, WNT11 [PMID 14734786].
- Found in complexes with one another: FZD1, WNT16 [PMID 14734786].
- Found in complexes with one another: FZD1, WNT2 [PMID 14734786].
- Found in complexes with one another: FZD1, WNT2B [PMID 14734786].
- Found in complexes with one another: FZD1, WNT3 [PMID 14734786].
- Found in complexes with one another: FZD1, WNT3A [PMID 14734786].
- Found in complexes with one another: FZD1, WNT4 [PMID 14734786].
- Found in complexes with one another: FZD10, WNT1 [PMID 14734786].
- Found in complexes with one another: FZD10, WNT10B [PMID 14734786].
- Found in complexes with one another: FZD10, WNT11 [PMID 14734786].
- Found in complexes with one another: FZD10, WNT16 [PMID 14734786].
- Found in complexes with one another: FZD10, WNT2 [PMID 14734786].
- Found in complexes with one another: FZD10, WNT2B [PMID 14734786].
- Found in complexes with one another: FZD10, WNT3 [PMID 14734786].
- Found in complexes with one another: FZD10, WNT3A [PMID 14734786].
- Found in complexes with one another: FZD10, WNT4 [PMID 14734786].
- Found in complexes with one another: FZD2, WNT1 [PMID 14734786].
- Found in complexes with one another: FZD2, WNT10A [PMID 14734786].
- Found in complexes with one another: FZD2, WNT11 [PMID 14734786].
- Found in complexes with one another: FZD2, WNT16 [PMID 14734786].
- Found in complexes with one another: FZD2, WNT2 [PMID 14734786].
- Found in complexes with one another: FZD2, WNT2B [PMID 14734786].
- Found in complexes with one another: FZD2, WNT3 [PMID 14734786].
- Found in complexes with one another: FZD2, WNT3A [PMID 14734786].
- Found in complexes with one another: FZD2, WNT4 [PMID 14734786].
- Found in complexes with one another: FZD2, WNT5A [PMID 14734786].
- Found in complexes with one another: FZD2, WNT5B [PMID 14734786].
- Found in complexes with one another: FZD2, WNT6 [PMID 14734786].
- Found in complexes with one another: FZD2, WNT7A [PMID 14734786].
- Found in complexes with one another: FZD2, WNT7B [PMID 14734786].
- Found in complexes with one another: FZD2, WNT8A [PMID 14734786].
- Found in complexes with one another: FZD2, WNT8B [PMID 14734786].
- Found in complexes with one another: FZD2, WNT9A [PMID 14734786].
- Found in complexes with one another: FZD2, WNT9B [PMID 14734786].
- Found in complexes with one another: FZD3, WNT1 [PMID 14734786].
- Found in complexes with one another: FZD3, WNT10A [PMID 14734786].
- Found in complexes with one another: FZD3, WNT10B [PMID 14734786].
- Found in complexes with one another: FZD3, WNT16 [PMID 14734786].
- Found in complexes with one another: FZD3, WNT2 [PMID 14734786].
- Found in complexes with one another: FZD3, WNT2B [PMID 14734786].
- Found in complexes with one another: FZD3, WNT3 [PMID 14734786].
- Found in complexes with one another: FZD3, WNT3A [PMID 14734786].
- Found in complexes with one another: FZD3, WNT4 [PMID 14734786].
- Found in complexes with one another: FZD3, WNT5A [PMID 14734786].
- Found in complexes with one another: FZD3, WNT5B [PMID 14734786].
- Found in complexes with one another: FZD3, WNT6 [PMID 14734786].
- Found in complexes with one another: FZD3, WNT7A [PMID 14734786].
- Found in complexes with one another: FZD3, WNT7B [PMID 14734786].
- Found in complexes with one another: FZD3, WNT8A [PMID 14734786].
- Found in complexes with one another: FZD3, WNT8B [PMID 14734786].
- Found in complexes with one another: FZD3, WNT9A [PMID 14734786].
- Found in complexes with one another: FZD3, WNT9B [PMID 14734786].
- Found in complexes with one another: FZD4, WNT1 [PMID 14734786].
- Found in complexes with one another: FZD4, WNT10A [PMID 14734786].
- Found in complexes with one another: FZD4, WNT10B [PMID 14734786].
- Found in complexes with one another: FZD4, WNT11 [PMID 14734786].
- Found in complexes with one another: FZD4, WNT2 [PMID 14734786].
- Found in complexes with one another: FZD4, WNT2B [PMID 14734786].
- Found in complexes with one another: FZD4, WNT3 [PMID 14734786].
- Found in complexes with one another: FZD4, WNT3A [PMID 14734786].
- Found in complexes with one another: FZD4, WNT4 [PMID 14734786].
- Found in complexes with one another: FZD4, WNT5A [PMID 14734786].
- Found in complexes with one another: FZD4, WNT5B [PMID 14734786].
- Found in complexes with one another: FZD4, WNT6 [PMID 14734786].
- Found in complexes with one another: FZD4, WNT7A [PMID 14734786].
- Found in complexes with one another: FZD4, WNT7B [PMID 14734786].
- Found in complexes with one another: FZD4, WNT8A [PMID 14734786].
- Found in complexes with one another: FZD4, WNT8B [PMID 14734786].
- Found in complexes with one another: FZD4, WNT9A [PMID 14734786].
- Found in complexes with one another: FZD4, WNT9B [PMID 14734786].
- Found in complexes with one another: FZD5, WNT1 [PMID 14734786].
- Found in complexes with one another: FZD5, WNT10A [PMID 14734786].
- Found in complexes with one another: FZD5, WNT10B [PMID 14734786].
- Found in complexes with one another: FZD5, WNT11 [PMID 14734786].
- Found in complexes with one another: FZD5, WNT16 [PMID 14734786].
- Found in complexes with one another: FZD5, WNT2B [PMID 14734786].
- Found in complexes with one another: FZD5, WNT3 [PMID 14734786].
- Found in complexes with one another: FZD5, WNT3A [PMID 14734786].
- Found in complexes with one another: FZD5, WNT4 [PMID 14734786].
- Found in complexes with one another: FZD5, WNT5A [PMID 14734786].
- Found in complexes with one another: FZD5, WNT5B [PMID 14734786].
- Found in complexes with one another: FZD5, WNT6 [PMID 14734786].
- Found in complexes with one another: FZD5, WNT7A [PMID 14734786].
- Found in complexes with one another: FZD5, WNT7B [PMID 14734786].
- Found in complexes with one another: FZD5, WNT8A [PMID 14734786].
- Found in complexes with one another: FZD5, WNT8B [PMID 14734786].
- Found in complexes with one another: FZD5, WNT9A [PMID 14734786].
- Found in complexes with one another: FZD5, WNT9B [PMID 14734786].
- Found in complexes with one another: FZD6, WNT1 [PMID 14734786].
- Found in complexes with one another: FZD6, WNT10A [PMID 14734786].
- Found in complexes with one another: FZD6, WNT10B [PMID 14734786].
- Found in complexes with one another: FZD6, WNT11 [PMID 14734786].
- Found in complexes with one another: FZD6, WNT16 [PMID 14734786].
- Found in complexes with one another: FZD6, WNT2 [PMID 14734786].
- Found in complexes with one another: FZD6, WNT3 [PMID 14734786].
- Found in complexes with one another: FZD6, WNT3A [PMID 14734786].
- Found in complexes with one another: FZD6, WNT4 [PMID 14734786].
- Found in complexes with one another: FZD6, WNT5A [PMID 14734786].
- Found in complexes with one another: FZD6, WNT5B [PMID 14734786].
- Found in complexes with one another: FZD6, WNT6 [PMID 14734786].
- Found in complexes with one another: FZD6, WNT7A [PMID 14734786].
- Found in complexes with one another: FZD6, WNT7B [PMID 14734786].
- Found in complexes with one another: FZD6, WNT8A [PMID 14734786].
- Found in complexes with one another: FZD6, WNT8B [PMID 14734786].
- Found in complexes with one another: FZD6, WNT9A [PMID 14734786].
- Found in complexes with one another: FZD6, WNT9B [PMID 14734786].
- Found in complexes with one another: FZD7, WNT1 [PMID 14734786].
- Found in complexes with one another: FZD7, WNT10A [PMID 14734786].
- Found in complexes with one another: FZD7, WNT10B [PMID 14734786].
- Found in complexes with one another: FZD7, WNT11 [PMID 14734786].
- Found in complexes with one another: FZD7, WNT16 [PMID 14734786].
- Found in complexes with one another: FZD7, WNT2 [PMID 14734786].
- Found in complexes with one another: FZD7, WNT2B [PMID 14734786].
- Found in complexes with one another: FZD7, WNT3A [PMID 14734786].
- Found in complexes with one another: FZD7, WNT4 [PMID 14734786].
- Found in complexes with one another: FZD7, WNT5A [PMID 14734786].
- Found in complexes with one another: FZD7, WNT5B [PMID 14734786].
- Found in complexes with one another: FZD7, WNT6 [PMID 14734786].
- Found in complexes with one another: FZD7, WNT7A [PMID 14734786].
- Found in complexes with one another: FZD7, WNT7B [PMID 14734786].
- Found in complexes with one another: FZD7, WNT8A [PMID 14734786].
- Found in complexes with one another: FZD7, WNT8B [PMID 14734786].
- Found in complexes with one another: FZD7, WNT9A [PMID 14734786].
- Found in complexes with one another: FZD7, WNT9B [PMID 14734786].
- Found in complexes with one another: FZD8, WNT1 [PMID 14734786].
- Found in complexes with one another: FZD8, WNT10A [PMID 14734786].
- Found in complexes with one another: FZD8, WNT10B [PMID 14734786].
- Found in complexes with one another: FZD8, WNT11 [PMID 14734786].
- Found in complexes with one another: FZD8, WNT16 [PMID 14734786].
- Found in complexes with one another: FZD8, WNT2 [PMID 14734786].
- Found in complexes with one another: FZD8, WNT2B [PMID 14734786].
- Found in complexes with one another: FZD8, WNT3 [PMID 14734786].
- Found in complexes with one another: FZD8, WNT4 [PMID 14734786].
- Found in complexes with one another: FZD8, WNT5A [PMID 14734786].
- Found in complexes with one another: FZD8, WNT5B [PMID 14734786].
- Found in complexes with one another: FZD8, WNT6 [PMID 14734786].
- Found in complexes with one another: FZD8, WNT7A [PMID 14734786].
- Found in complexes with one another: FZD8, WNT7B [PMID 14734786].
- Found in complexes with one another: FZD8, WNT8A [PMID 14734786].
- Found in complexes with one another: FZD8, WNT8B [PMID 14734786].
- Found in complexes with one another: FZD8, WNT9A [PMID 14734786].
- Found in complexes with one another: FZD8, WNT9B [PMID 14734786].
- Found in complexes with one another: FZD9, WNT1 [PMID 14734786].
- Found in complexes with one another: FZD9, WNT10A [PMID 14734786].
- Found in complexes with one another: FZD9, WNT10B [PMID 14734786].
- Found in complexes with one another: FZD9, WNT11 [PMID 14734786].
- Found in complexes with one another: FZD9, WNT16 [PMID 14734786].
- Found in complexes with one another: FZD9, WNT2 [PMID 14734786].
- Found in complexes with one another: FZD9, WNT2B [PMID 14734786].
- Found in complexes with one another: FZD9, WNT3 [PMID 14734786].
- Found in complexes with one another: FZD9, WNT3A [PMID 14734786].
- Found in complexes with one another: FZD9, WNT5A [PMID 14734786].
- Found in complexes with one another: FZD9, WNT5B [PMID 14734786].
- Found in complexes with one another: FZD9, WNT6 [PMID 14734786].
- Found in complexes with one another: FZD9, WNT7A [PMID 14734786].
- Found in complexes with one another: FZD9, WNT7B [PMID 14734786].
- Found in complexes with one another: FZD9, WNT8A [PMID 14734786].
- Found in complexes with one another: FZD9, WNT8B [PMID 14734786].
- Found in complexes with one another: FZD9, WNT9A [PMID 14734786].
- Found in complexes with one another: FZD9, WNT9B [PMID 14734786].
- Found in complexes with one another: BCL9, CTNNB1, LEF1, PYGO1 [PMID 11212302, 11751639, 14681455, 17113388, 19136966, 21075118 and 2 more].
- Found in complexes with one another: BCL9, CTNNB1, PYGO2, TCF7.
- Found in complexes with one another: CTNNB1, SMAD4, TCF7L1.
- Found in complexes with one another: CTNNB1, SMARCA4, TCF7L2 [PMID 17072303, 22699938].
- Found in complexes with one another: CREBBP, CTNNB1 [PMID 15782138].
- Found in complexes with one another: CTNNB1, EP300 [PMID 15782138, 26841870].
- Found in complexes with one another: LEF1, PYGO2.
- Found in complexes with one another: LEF1, SMAD4.
- Found in complexes with one another: LEF1, SMARCA4.
- Found in complexes with one another: LEF1, TLE1.
- Found in complexes with one another: LEF1, TLE2.
- Found in complexes with one another: LEF1, TLE3.
- Found in complexes with one another: LEF1, TLE4.
- Found in complexes with one another: PYGO1, TCF7.
- Found in complexes with one another: SMAD4, TCF7.
- Found in complexes with one another: SMARCA4, TCF7.
- Found in complexes with one another: TCF7, TLE1.
- Found in complexes with one another: TCF7, TLE2.
- Found in complexes with one another: TCF7, TLE3.
- Found in complexes with one another: TCF7, TLE4.
- Found in complexes with one another: BCL9, PYGO1, TCF7L1.
- Found in complexes with one another: PYGO2, TCF7L1.
- Found in complexes with one another: SMARCA4, TCF7L1.
- Found in complexes with one another: TCF7L1, TLE1.
- Found in complexes with one another: TCF7L1, TLE2.
- Found in complexes with one another: TCF7L1, TLE3.
- Found in complexes with one another: TCF7L1, TLE4.
- Found in complexes with one another: BCL9, PYGO1, TCF7L2.
- Found in complexes with one another: PYGO2, TCF7L2.
- Found in complexes with one another: SMAD4, TCF7L2.
- Found in complexes with one another: TCF7L2, TLE1.
- Found in complexes with one another: TCF7L2, TLE2.
- Found in complexes with one another: TCF7L2, TLE3.
- Found in complexes with one another: TCF7L2, TLE4.

Genes (47): BCL9, CREBBP, CTNNB1, EP300, FZD1, FZD10, FZD2, FZD3, FZD4, FZD5, FZD6, FZD7, FZD8, FZD9, LEF1, LRP5, LRP6, PYGO1, PYGO2, SMAD4, SMARCA4, TCF7, TCF7L1, TCF7L2, TLE1, TLE2, TLE3, TLE4, WNT1, WNT10A, WNT10B, WNT11, WNT16, WNT2, WNT2B, WNT3, WNT3A, WNT4, WNT5A, WNT5B, WNT6, WNT7A, WNT7B, WNT8A, WNT8B, WNT9A, WNT9B

Pathway: Signaling with Wnt (Canonical) ( Xenopus axis formation Wnt signaling pathway Diagram )